Wieland-Gumlich aldehyde (cpd48260) in ModelSEED biochemistry

formula C19H23N2O2, charge 1, mass 311.403; SMILES O=C[C@@H]1[C@H]2C[C@@H]3[NH+](CC[C@@]34c3ccccc3N[C@@H]14)C/C2=C/CO; InChIKey ZOMKIDXZHXWPCN-DYAJAIQSSA-O

MetaCyc CPD-24091

Formed in:
- 2 NADPH + O2 + 2 H+ + norfluorocurarine => H2O + 2 NADP + Wieland-Gumlich aldehyde (rxn59445)
Consumed in:
- H2O + Acetyl-CoA + Wieland-Gumlich aldehyde <=> CoA + H+ + prestrychnine (rxn59716)